Regulon: EutR regulon
Species: Rhizobium etli CFN 42
Database: RegPrecise 3
Biological process: Ethanolamine utilization
Effector: Ethanolamine
Regulator family: RpiR
Regulator locus tag: RHE_CH02889
Regulog: EutR - Rhizobiales
Regulator type: Transcription factor
Size: 6 genes in 2 operons
Method: comparative genomics reconstruction; positions are relative to the first gene's start codon

Regulated operons:
- eutA-eutT-eutB-eutX-eutY. Sites: CATGAAAAGAAATTTTCAGA at -169 (score 5.9); CCTGAAGAATTCTTTTCTTA at -127 (score 5.3). Genes: eutA (RHE_CH02888): putative N-formylglutamate amidohydrolase family protein; eutT (RHE_CH02887): Ethanolamine permease, APC family; eutB (RHE_CH02886): glutamine synthetase family protein; eutX (RHE_CH02885): Aldehyde dehydrogenase (EC 1.2.1.3); eutY (RHE_CH02884): Alcohol dehydrogenase (EC 1.1.1.1).
- eutR. Sites: TAAGAAAAGAATTCTTCAGG at -74 (score 5.3); TCTGAAAATTTCTTTTCATG at -32 (score 5.9). Genes: eutR (RHE_CH02889): Transcriptional regulator of ethanolamine utilization, RpiR family.
